MNXR117848: reaction in the MetaNetX namespace

Reaction: N-hydroxypentahomomethionine + an oxidized flavin + H2O = a reduced flavin + L-pentahomomethionine + O2
Not balanced or not checked.
Compounds:
- N-hydroxypentahomomethionine (MNXM4732; chebi:50763), C10H21NO3S, charge 0, SMILES CSCCCCCCCC(NO)C(=O)O
- an oxidized flavin (MNXM729100; chebi:60531), C12H8N4O2*, charge -1, SMILES [*]N1C2=CC(C)=C(C)C=C2N=C2C(=O)[N-]C(=O)N=C21
- H2O (WATER; mnx:WATER), H2O, charge 0, SMILES [H]O[H]
- a reduced flavin (MNXM728238; chebi:62787), C12H11N4O2*, charge 0, SMILES [*]N1C2=CC(C)=C(C)C=C2NC2=C1NC(=O)NC2=O
- L-pentahomomethionine (MNXM730735; chebi:134635), C10H21NO2S, charge 0, SMILES CSCCCCCCC[C@H]([NH3+])C(=O)[O-]
- O2 (MNXM735438; chebi:15379), O2, charge 0, SMILES O=O

The same reaction in each source database:
- MetaCyc RXN-13003: L-pentahomomethionine + dioxygen + a reduced [NADPH-hemoprotein reductase] => N-hydroxypentahomomethionine + an oxidized [NADPH-hemoprotein reductase] + H2O + H+
